# Epha10
Organism: Mus musculus
Protein name: Ephrin type-A receptor 10

Ligands in cell-cell communication lists:
Efna5 (Ephrin-A5): listed by CellTalkDB, ConnectomeDB2025, LIANA mouse consensus, NicheNet v1; inferred from the human pair; predicted; PMID 11114742, 15777695
Efna1 (Ephrin-A1): listed by CellTalkDB, ConnectomeDB2025, LIANA mouse consensus; inferred from the human pair; PMID 9330863, 11114742, 15777695
Efna2 (Ephrin-A2): listed by CellTalkDB, ConnectomeDB2025, LIANA mouse consensus; inferred from the human pair; PMID 11114742, 15777695
Efna3 (Ephrin-A3): listed by CellTalkDB, ConnectomeDB2025, LIANA mouse consensus; inferred from the human pair; PMID 16466970, 11114742, 15777695
Efna4 (Ephrin-A4): listed by CellTalkDB, ConnectomeDB2025, LIANA mouse consensus; inferred from the human pair; PMID 11114742, 15777695, 33436772